Zymomonas mobilis ZM4 (BioModels BIOMD0000001088): Butirosin and neomycin biosynthesis
Organism: Zymomonas mobilis
1 reaction and 1 gene.
The model assigns no subsystems; reactions are grouped by the KEGG pathway of their KEGG reaction, so a group may be only a fragment of its pathway.

1. glucokinase, EC 2.7.1.2
   ATP; Adenosine 5'-triphosphate + D-Glucose; Grape sugar; Dextrose; Glucose; D-Glucopyranose → ADP; Adenosine 5'-diphosphate + H+;Hydron + D-Glucose 6-phosphate; Glucose 6-phosphate; Robison ester  (cytoplasm)
   Genes: P21908